A compound

Properties
Formula: C20H22N7O7. Na
Exact mass: 495.1478
Mol weight: 495.42

Classification
Anatomical Therapeutic Chemical (ATC) classification > V VARIOUS > V03 ALL OTHER THERAPEUTIC PRODUCTS > V03A ALL OTHER THERAPEUTIC PRODUCTS > V03AF Detoxifying agents for antineoplastic treatment > V03AF06 this compound

Name of this compound: Sodium folinate
KEGG compound C17731

Comment
ATC code: V03AF06

Cross-references
CAS: 42476-21-1
PubChem: 96024061
ChEBI: 81303
NIKKAJI: J311.917C
